Automatic matches of the figure's words to Homo sapiens gene names (unchecked): ESR1, ERAL1, CST1, CLSTN1, PIK3CA, PIK3CB, PIK3CD, PIK3CG, PIK3R3, PIK3R4, PIK3R5, PIK3R6, PIK3R1, PIK3R2, AKT1, AKT2, AKT3

Caption: CST1 model affected cell proliferation by regulating the ERα/PI3K/AKT/ERα loopback pathway in breast cancer. A positive loopback regulation exists between ERα and the PI3K/AKT signaling pathway in ER+ breast cancer cells. Also, there is mutual positive regulation between ERα and CST1. CST1 positively regulates the PI3K/AKT signaling pathway; functions as an oncogene, contributing to cell growth and migration; and also affects the G1 to S phase transition in ER+ breast cancer cells.
Paper: Cystatin SN Affects Cell Proliferation by Regulating the ERα/PI3K/AKT/ERα Loopback Pathway in Breast Cancer. Yanfang Liu, et al. Onco Targets Ther. 2019;12:11359-11369. PMC6934116, F7
Pathway figure: CST1 model affected cell proliferation by regulating the ERA/PI3K/AKT/ERA loopback pathway in breast cancer
